ORM2: innate immunity interactions
Curated in InnateDB. Organism: Homo sapiens.

- Complex of 103 interactors (physical association). anti bait coimmunoprecipitation, peripheral blood, PMID 22278372